Biosynthesis of photolose, oligosaccharide 1 (GlcNAc-β(1-4)-1,6-anhydro-β-GlcNAc), oligosaccharide 2 (GlcNAc-β(1-4)-GlcNAc-β(1-4)-1,6-anhydro-β-GlcNAc), oligosaccharide 3 (GlcNAc-β(1-4)-GlcNAc-β(1-4)-GlcNAc-β(1-4)-1,6-anhydro-β-GlcNAc) and 2 more in Photorhabdus laumondii subsp. laumondii TTO1

Organism: Photorhabdus laumondii subsp. laumondii TTO1 (NCBI taxon 243265)
Biosynthetic class: saccharide; NRPS, Type I
Locus: BX470251.1, positions 2827500-2832003
Annotation: completeness unknown, quality questionable.

Compounds
- photolose: C18H29N3O11, 463.1802 Da; SMILES OC[C@@H]1[C@@H](O)[C@H](O)[C@@H](NC(C)=O)C(O[C@@H]2[C@@H]3O[C@@H](OC3)[C@H](NC(C)=O)[C@H]2OC(CN)=O)O1; structure evidence: Mass spectrometry [doi:10.1021/acs.biochem.8b01120]
- oligosaccharide 1 (GlcNAc-β(1-4)-1,6-anhydro-β-GlcNAc): C16H26N2O10, 406.1587 Da; SMILES CC(=O)N[C@@H]1[C@H]([C@@H]([C@H]2CO[C@@H]1O2)O[C@H]3[C@@H]([C@H]([C@@H]([C@H](O3)CO)O)O)NC(=O)C)O; structure evidence: NMR [doi:10.1016/j.chembiol.2014.07.025]; database ids pubchem:91810428
- oligosaccharide 2 (GlcNAc-β(1-4)-GlcNAc-β(1-4)-1,6-anhydro-β-GlcNAc): C24H39N3O15, 609.2381 Da; SMILES O([C@@H]1[C@@]2(O[C@]([C@H](NC(C)=O)[C@H]1O)(OC2)[H])[H])[C@H]3[C@H](NC(C)=O)[C@@H](O)[C@H](O[C@H]4[C@H](NC(C)=O)[C@@H](O)[C@H](O)[C@@H](CO)O4)[C@@H](CO)O3; structure evidence: NMR [doi:10.1016/j.chembiol.2014.07.025]
- oligosaccharide 3 (GlcNAc-β(1-4)-GlcNAc-β(1-4)-GlcNAc-β(1-4)-1,6-anhydro-β-GlcNAc): C32H52N4O20, 812.3174 Da; SMILES O([C@@H]1[C@@]2(O[C@]([C@H](NC(C)=O)[C@H]1O)(OC2)[H])[H])[C@H]3[C@H](NC(C)=O)[C@@H](O)[C@H](O[C@H]4[C@H](NC(C)=O)[C@@H](O)[C@H](O[C@H]5[C@H](NC(C)=O)[C@@H](O)[C@H](O)[C@@H](CO)O5)[C@@H](CO)O4)[C@@H](CO)O3; structure evidence: NMR [doi:10.1016/j.chembiol.2014.07.025]
- oligosaccharide 4 (GlcN-β(1-4)-GlcNAc-β(1-4)-1,6-anhydro-β-GlcNAc): C22H37N3O14, 567.2275 Da; SMILES O([C@@H]1[C@@]2(O[C@]([C@H](NC(C)=O)[C@H]1O)(OC2)[H])[H])[C@H]3[C@H](NC(C)=O)[C@@H](O)[C@H](O[C@@H]4O[C@H](CO)[C@@H](O)[C@H](O)[C@H]4N)[C@@H](CO)O3; structure evidence: NMR [doi:10.1016/j.chembiol.2014.07.025]
- oligosaccharide 5 (6-phosphoGlcN-β(1-4)-GlcNAc-β(1-4)-1,6-anhydro-β-GlcNAc): C22H38N3O17P, 647.1938 Da; SMILES O([C@@H]1[C@@]2(O[C@]([C@H](NC(C)=O)[C@H]1O)(OC2)[H])[H])[C@H]3[C@H](NC(C)=O)[C@@H](O)[C@H](O[C@@H]4O[C@H](COP(=O)(O)O)[C@@H](O)[C@H](O)[C@H]4N)[C@@H](CO)O3; structure evidence: NMR [doi:10.1016/j.chembiol.2014.07.025]

Assembly line
Module Unk01 on plu2408 (NRPS type1): adenylation selecting glycine [Mass spectrometry; Feeding study]

Enzyme order: [[plu2411 -> plu2409]+plu2408] -> plu2410 => photolose [PMID 30694662]

Genes, in cluster order
- plu2407 (CAE14764.1)
- plu2408 (CAE14766.1). predicted role: biosynthetic, additional; domain order AMP-binding
- plu2409 (CAE14769.1)
- plu2410 (CAE14771.1)
- plu2411 (CAE14773.1). predicted role: biosynthetic, additional; domains Glycos_transf_2

References: PMID 30694662, doi:10.1021/acs.biochem.8b01120, doi:10.1016/j.chembiol.2014.07.025